MNXR166260: secondary-alcohol oxidase

Reaction: a ketone (MNXM1364674) + H2O2 (MNXM732620) = a secondary alcohol (MNXM728684) + O2 (MNXM735438)
Mass and charge balanced.
Compounds:
- a ketone (MNXM1364674; chebi:17087), CO*2, charge 0, SMILES [*]C([*])=O
- H2O2 (MNXM732620; chebi:16240), H2O2, charge 0, SMILES [H]OO[H]
- a secondary alcohol (MNXM728684; chebi:35681), CH2O*2, charge 0, SMILES [*]C([*])O
- O2 (MNXM735438; chebi:15379), O2, charge 0, SMILES O=O
EC numbers: 1.1.3.18 (secondary-alcohol oxidase)

The same reaction in each source database:
- Rhea 23180: a secondary alcohol + O2 = a ketone + H2O2
